Deleted entry
EC 2.1.1.93
Class: Transferases > Transferring one-carbon groups > Methyltransferases

[Comment]
Deleted entry: xanthotoxol O-methyltransferase. Enzyme is identical to EC 2.1.1.70, 8-hydroxyfuranocoumarin 8-O-methyltransferase

[History]
EC 2.1.1.93 created 1989, deleted 2008
